Pathway figure: Proposed signalling pathways involved in RPS15A‐induced GC metastasis
Paper: RPS15A promotes gastric cancer progression via activation of the Akt/IKK‐β/NF‐κB signalling pathway. Chenchen Liu, et al. J Cell Mol Med. 2019 Mar;23(3):2207-2218. PMC6378197, F7
Candidate Homo sapiens genes, from OCR of the figure and alias matching: IKBKB, NFKB1, NFKBIA, AKT3, AKT1, AKT2, RPS15A

Caption: Proposed signalling pathways involved in RPS15A‐induced GC metastasis. RPS15A activates the Akt/IKK‐β signalling axis, and then triggers IκB‐α phosphorylation and degradation. Subsequently, the NF‐κB (p65) is released from the p65/IκB‐α complex and translocases to the nucleus, and consequently promotes EMT and GC metastasis.
